One subsystem of Koduru2022 - Lactobacillus plantarum JDM1 (BioModels MODEL2210190007), a genome-scale metabolic model of Lactiplantibacillus plantarum JDM1: 24 reactions and 28 genes.

1. fructokinase, EC 2.7.1.56
   ATP + D-Fructose → ADP + D-Fructose 6-phosphate + H+  (cytosol)
   Genes: COBRAProtein276 [JDM1_RS00845] or COBRAProtein277 [JDM1_RS14610]

2. phosphofructokinase, EC 2.7.1.11
   ATP + D-Fructose 6-phosphate → ADP + D-Fructose 1,6-bisphosphate + H+  (cytosol)
   Genes: COBRAProtein542 [JDM1_RS07985]

3. fructose-bisphosphate aldolase, EC 4.1.2.13
   D-Fructose 1,6-bisphosphate ⇌ Dihydroxyacetone phosphate + Glyceraldehyde 3-phosphate  (cytosol)
   Genes: COBRAProtein256 [JDM1_RS01435]

4. triose-phosphate isomerase, EC 5.3.1.1
   Dihydroxyacetone phosphate ⇌ Glyceraldehyde 3-phosphate  (cytosol)
   Genes: COBRAProtein710 [JDM1_RS03285]

5. glyceraldehyde-3-phosphate dehydrogenase (NAD), EC 1.2.1.12
   Glyceraldehyde 3-phosphate + Nicotinamide adenine dinucleotide + Phosphate ⇌ 3-Phospho-D-glyceroyl phosphate + H+ + Nicotinamide adenine dinucleotide - reduced  (cytosol)
   Genes: COBRAProtein305 [JDM1_RS03275] or COBRAProtein306 [JDM1_RS13980]

6. phosphoglycerate kinase, EC 2.7.2.3
   3-Phospho-D-glyceroyl phosphate + ADP ⇌ 3-Phospho-D-glycerate + ATP  (cytosol)
   Genes: COBRAProtein566 [JDM1_RS03280]

7. phosphoglycerate mutase, EC 5.4.2.1
   3-Phospho-D-glycerate ⇌ D-Glycerate 2-phosphate  (cytosol)
   Genes: COBRAProtein571 [JDM1_RS00930] or COBRAProtein573 [JDM1_RS03745] or COBRAProtein574 [JDM1_RS03750] or COBRAProtein576 [JDM1_RS07540] or COBRAProtein577 [JDM1_RS09045] or COBRAProtein578 [JDM1_RS11240] or COBRAProtein579 [JDM1_RS11600] or COBRAProtein580 [JDM1_RS12745] or COBRAProtein572 [JDM1_RS02705] or COBRAProtein575 [JDM1_RS04025]

8. enolase, EC 4.2.1.11
   D-Glycerate 2-phosphate ⇌ H2O + Phosphoenolpyruvate  (cytosol)
   Genes: COBRAProtein249 [JDM1_RS03290] or COBRAProtein250 [JDM1_RS08075]

9. pyruvate kinase, EC 2.7.1.40
   ADP + H+ + Phosphoenolpyruvate → ATP + Pyruvate  (cytosol)
   Genes: COBRAProtein640 [JDM1_RS07980]

10. dATP:pyruvate O2-phosphotransferase, EC 2.7.1.40
   dADP + H+ + Phosphoenolpyruvate ⇌ dATP + Pyruvate  (cytosol)
   Genes: COBRAProtein640 [JDM1_RS07980]

11. dATP:pyruvate O2-phosphotransferase, EC 2.7.1.40
   dGDP + H+ + Phosphoenolpyruvate ⇌ dGTP + Pyruvate  (cytosol)
   Genes: COBRAProtein640 [JDM1_RS07980]

12. pyruvate kinase, EC 2.7.1.40
   H+ + Phosphoenolpyruvate + UDP → Pyruvate + UTP  (cytosol)
   Genes: COBRAProtein640 [JDM1_RS07980]

13. pyruvate kinase, EC 2.7.1.40
   GDP + H+ + Phosphoenolpyruvate → GTP + Pyruvate  (cytosol)
   Genes: COBRAProtein640 [JDM1_RS07980]

14. pyruvate kinase, EC 2.7.1.40
   CDP + H+ + Phosphoenolpyruvate → CTP + Pyruvate  (cytosol)
   Genes: COBRAProtein640 [JDM1_RS07980]

15. pyruvate kinase, EC 2.7.1.40
   H+ + IDP + Phosphoenolpyruvate → ITP + Pyruvate  (cytosol)
   Genes: COBRAProtein640 [JDM1_RS07980]

16. fructose-bisphosphatase, EC 3.1.3.11
   D-Fructose 1,6-bisphosphate + H2O → D-Fructose 6-phosphate + Phosphate  (cytosol)
   Genes: COBRAProtein484 [JDM1_RS08960]

17. glucose-6-phosphate isomerase, EC 5.3.1.9
   D-Glucose 6-phosphate ⇌ D-Fructose 6-phosphate  (cytosol)
   Genes: COBRAProtein289 [JDM1_RS10160]

18. 6-phospho-beta-glucosidase, EC 3.2.1.86
   H2O + cellobiose6p → D-Glucose 6-phosphate + D-Glucose  (cytosol)
   Genes: COBRAProtein880 [o] or COBRAProtein880 [o] or COBRAProtein880 [o] or COBRAProtein880 [o] or COBRAProtein880 [o] or COBRAProtein880 [o] or COBRAProtein880 [o] or COBRAProtein880 [o] or COBRAProtein880 [o] or COBRAProtein880 [o] or COBRAProtein880 [o]

19. Glucose-6-phosphate isomerase, EC 5.3.1.9
   D-Glucose 6-phosphate ⇌ beta-D-glucose 6-phosphate  (cytosol)
   Genes: COBRAProtein289 [JDM1_RS10160]

20. Glucose-6-phosphate isomerase, EC 5.3.1.9
   beta-D-glucose 6-phosphate → D-Fructose 6-phosphate  (cytosol)
   Genes: COBRAProtein289 [JDM1_RS10160] Closed in the default model.

21. b-phosphoglucomutase, EC 5.4.2.6
   beta-D-glucose 6-phosphate ⇌ beta-D-Glucose 1-phosphate  (cytosol)
   Genes: COBRAProtein582 [JDM1_RS00125] or COBRAProtein583 [JDM1_RS00365]

22. phosphoglucomutase, EC 5.4.2.2
   D-Glucose 1-phosphate ⇌ D-Glucose 6-phosphate  (cytosol)
   Genes: COBRAProtein581 [JDM1_RS03170]

23. hexokinase (D-glucose:ATP), EC 2.7.1.2
   ATP + D-Glucose → ADP + D-Glucose 6-phosphate + H+  (cytosol)
   Genes: COBRAProtein384 [JDM1_RS06655]

24. hexokinase (mannose:ATP)
   ATP + D-Mannose → ADP + D-Mannose 6-phosphate  (cytosol)
   Genes: COBRAProtein384 [JDM1_RS06655]

Genes: COBRAProtein249, COBRAProtein250, COBRAProtein256, COBRAProtein276, COBRAProtein277, COBRAProtein289, COBRAProtein305, COBRAProtein306, COBRAProtein384, COBRAProtein542, COBRAProtein880, COBRAProtein566, COBRAProtein571, COBRAProtein573, COBRAProtein574, COBRAProtein576, COBRAProtein577, COBRAProtein578, COBRAProtein579, COBRAProtein580, COBRAProtein572, COBRAProtein575, COBRAProtein581, COBRAProtein582, COBRAProtein583, COBRAProtein640, COBRAProtein710, COBRAProtein484

Subsystem: Glycolysis / Gluconeogenesis